# RAF family
Organism: Homo sapiens
Source: scConnect, family

Members (5):
1. ARAF, BRAF, KSR1, KSR2, RAF1